Automatic matches of the figure's words to Homo sapiens gene names (unchecked): IL6, NOX4, BMPR2

Caption: Mechanisms of cellular senescence. TGFβ activates the p21 and p16 pathway to stop the cell cycle, which induces senescence. The binding of IL-6 to its unique-receptor IL-6R triggers the homodimerization of GP130. This results in the phosphorylation of Janus kinases (JAK), which phosphorylate intracellular tyrosine residues that serve as docking sites for STAT3. JAK/STAT induces cell cycle arrest and causes the initial generation of reactive oxygen species (ROS), subsequent senescence, and senescence associated secretory phenotype (SASP) (expression of IL-1α, IL-1β, IL-6, CTGF, VEGF, TGFβ, and osteopontin). NOX4 and TNFα also induce ROS production. ROS can induce senescence and SASP through the p38MAPK/NF-κB/p53 pathway.
Paper: Senescence Alterations in Pulmonary Hypertension. Inés Roger, et al. Cells. 2021 Dec;10(12):3456. PMC8700581, F3
Pathway figure: Senescence Alterations in Pulmonary Hypertension
